Data on one enzyme class from the literature (BRENDA) (part 1 of 3)
Reaction: ATP + succinate + CoA = ADP + phosphate + succinyl-CoA

Weitzman, P.D.J.; Jaskowska-Hodges, H. Pattern of nucleotide utilization in bacterial succinate thiokinases (1982), FEBS Lett., 143, 237-240.
Organisms: Alcaligenes faecalis, Brevibacterium linens, Cereibacter sphaeroides, Escherichia coli, Geobacillus stearothermophilus, Klebsiella aerogenes, Kurthia zopfii, Paracoccus denitrificans, Pimelobacter simplex, Priestia megaterium, Pseudomonas aeruginosa, Pseudomonas fluorescens, Pseudomonas stutzeri, Salmonella enterica subsp. arizonae, Serratia marcescens, Thermus aquaticus
Substrates and products: ATP + succinate + CoA -> ADP + phosphate + succinyl-CoA [Geobacillus stearothermophilus, Priestia megaterium, Pimelobacter simplex, Brevibacterium linens, Kurthia zopfii]; ATP + succinate + CoA -> ADP + phosphate + succinyl-CoA (enzyme has a low Km-value for ADP and a high Km-value for GDP) [Alcaligenes faecalis, Escherichia coli, Klebsiella aerogenes, Salmonella enterica subsp. arizonae, Serratia marcescens]; ATP + succinate + CoA -> ADP + phosphate + succinyl-CoA (enzyme has a low Km value for ADP and for GDP) [Paracoccus denitrificans, Cereibacter sphaeroides, Pseudomonas fluorescens, Pseudomonas aeruginosa, Pseudomonas stutzeri]; GTP + succinate + CoA -> GDP + phosphate + succinyl-CoA (enzyme has a low Km-value for ADP and a high Km-value for GDP) [Alcaligenes faecalis, Escherichia coli, Klebsiella aerogenes, Salmonella enterica subsp. arizonae, Serratia marcescens]; GTP + succinate + CoA -> GDP + phosphate + succinyl-CoA (enzyme has a low Km value for ADP and for GDP) [Paracoccus denitrificans, Cereibacter sphaeroides, Pseudomonas fluorescens, Pseudomonas aeruginosa, Pseudomonas stutzeri]; GTP + succinate + CoA -> GDP + phosphate + succinyl-CoA (enzyme has no activity with GTP) [Geobacillus stearothermophilus, Pimelobacter simplex, Brevibacterium linens, Kurthia zopfii]

Buck, D.; Spencer, M.E.; Guest, J.R. Cloning and expression of the succinyl-CoA synthetase genes of Escherichia coli K12 (1986), J. Gen. Microbiol., 132, 1753-1762.
Organisms: Escherichia coli
Natural substrates and products: ADP + phosphate + succinyl-CoA -> ? (the enzyme plays an essential role in the citric acid cycle, where the conversion of succinyl-CoA into succinate represents an important site of substrate level phosphorylation); ATP + succinate + CoA -> ? (generation of succinyl-CoA from succinate for anabolic purposes when the route from 2-oxoglutarate is repressed, e.g. under anaerobic conditions)
Substrates and products: ATP + succinate + CoA -> ADP + phosphate + succinyl-CoA (r)
Subunits: x * 31000 (alpha) + x * 41000 (beta), SDS-PAGE
Molecular weight: 31000 Da (x * 31000 (alpha) + x * 41000 (beta), SDS-PAGE); 41000 Da (x * 31000 (alpha) + x * 41000 (beta), SDS-PAGE)

Allen, D.A.; Ottaway, J.H. Succinate thiokinase in pigeon breast muscle mitochondria (1986), FEBS Lett., 194, 171-175.
Organisms: Pigeon
Substrates and products: ATP + succinate + CoA -> ADP + phosphate + succinyl-CoA
Specific activity: 0.1 µmol/min/mg
Localisation: mitochondrion
Source tissue: thorax muscle
Subunits: x * 40000 + x * 48000
Molecular weight: 40000 Da (x * 40000 + x * 48000); 48000 Da (x * 40000 + x * 48000); 80000-100000 Da

Buck, D.; Spencer, M.E.; Guest, J.R. Primary structure of the succinyl-CoA synthetase of Escherichi coli (1985), Biochemistry, 24, 6245-6252.
Organisms: Escherichia coli
Substrates and products: ATP + succinate + CoA -> ADP + phosphate + succinyl-CoA (r)
Subunits: x * 29644 (alpha) + x * 41390 (beta), calculation from nucleotide sequence
Molecular weight: 29644 Da (x * 29644 (alpha) + x * 41390 (beta), calculation from nucleotide sequence); 41390 Da (x * 29644 (alpha) + x * 41390 (beta), calculation from nucleotide sequence)

Danson, M.J.; Black, S.C.; Woodland, D.L.; Wood, P.A. Citric acid cycle enzymes of the archaebacteria: citrate synthase and succinate thiokinase (1985), FEBS Lett., 179, 120-124.
Organisms: Escherichia coli, Haloarcula vallismortis, Halobacterium salinarum, Haloferax volcanii, Natronobacterium gregoryi, Natronococcus occultus, Natronomonas pharaonis, Priestia megaterium, Sus scrofa, Thermoplasma acidophilum, Sulfolobus acidocaldarius, Sulfolobus acidocaldarius DSM 639
Substrates and products: ATP + succinate + CoA -> ADP + phosphate + succinyl-CoA (no activity with GTP/GDP) [Escherichia coli, Sus scrofa, Priestia megaterium, Halobacterium salinarum, Haloarcula vallismortis, Haloferax volcanii, Natronomonas pharaonis, Natronobacterium gregoryi, Natronococcus occultus, Sulfolobus acidocaldarius, Thermoplasma acidophilum, Sulfolobus acidocaldarius DSM 639]; GTP + succinate + CoA -> GDP + phosphate + succinyl-CoA (no activity with GDP/GTP) [Escherichia coli, Sus scrofa, Priestia megaterium, Halobacterium salinarum, Haloarcula vallismortis, Haloferax volcanii, Natronomonas pharaonis, Natronobacterium gregoryi, Natronococcus occultus, Sulfolobus acidocaldarius, Thermoplasma acidophilum, Sulfolobus acidocaldarius DSM 639]
Inhibitors (-): 2-oxoglutarate [Escherichia coli, Haloferax volcanii, Natronobacterium gregoryi, Priestia megaterium, Sulfolobus acidocaldarius, Thermoplasma acidophilum]; 2-oxoglutarate (no inhibition) [Halobacterium salinarum, Natronomonas pharaonis, Sus scrofa]; ATP [Escherichia coli, Halobacterium salinarum, Haloferax volcanii, Natronobacterium gregoryi, Natronomonas pharaonis, Priestia megaterium, Sulfolobus acidocaldarius, Sus scrofa, Thermoplasma acidophilum]; NADH [Escherichia coli, Halobacterium salinarum, Haloferax volcanii, Natronobacterium gregoryi, Natronomonas pharaonis, Priestia megaterium, Sulfolobus acidocaldarius, Sus scrofa, Thermoplasma acidophilum]
Source tissue: heart [Sus scrofa]
Subunits: dimer [Sus scrofa, Priestia megaterium]; tetramer [Escherichia coli]
Molecular weight: 68000 Da (gel filtration) [Thermoplasma acidophilum]; 75000 Da (gel filtration) [Sus scrofa, Priestia megaterium]; 136000 Da (gel filtration) [Escherichia coli]; 170000 Da (gel filtration) [Haloferax volcanii]; 171000 Da (gel filtration) [Natronobacterium gregoryi]; 174000 Da (gel filtration) [Haloarcula vallismortis, Natronomonas pharaonis]; 184000 Da (gel filtration) [Natronococcus occultus]

Wolodko, W.T.; James, M.N.G.; Bridger, W.A. Crystallization of succinyl-CoA synthetase from Escherichia coli (1984), J. Biol. Chem., 259, 5316-5320.
Organisms: Escherichia coli
Substrates and products: ATP + succinate + CoA -> ADP + phosphate + succinyl-CoA (r)

Weitzman, P.D.J.; Kinghorn, H.A. Succinate thiokinase from Thermus aquaticus and Halobacterium salinarium (1983), FEBS Lett., 154, 369-372.
Organisms: Escherichia coli, Halobacterium salinarum, Thermus aquaticus
Substrates and products: ADP + phosphate + succinyl-CoA -> ATP + succinate + CoA [Thermus aquaticus, Halobacterium salinarum]
Metals and ions: Mg2+ (required) [Thermus aquaticus, Halobacterium salinarum]
Molecular weight: 150000 Da (about, gel filtration) [Thermus aquaticus, Halobacterium salinarum]
Thermal stability: 30 °C (5 min, stable) [Thermus aquaticus, Escherichia coli]; 40 °C (5 min, stable) [Thermus aquaticus]; 40 °C (5 min, about 20% loss of activity) [Escherichia coli]; 50 °C [Escherichia coli]; 50 °C (5 min, stable) [Thermus aquaticus]; 60 °C (5 min, stable) [Thermus aquaticus]; 60 °C (5 min, complete loss of activity) [Escherichia coli]; 80 °C (5 min, about 10% loss of activity) [Thermus aquaticus]; 90 °C (5 min, complete loss of activity) [Thermus aquaticus]

Birney, M.; Um, H.D.; Klein, C. Novel mechanism of Escherichia coli succinyl-coenzyme A synthetase regulation (1996), J. Bacteriol., 178, 2883-2889.
Organisms: Escherichia coli
Substrates and products: ATP + succinate + CoA -> ADP + phosphate + succinyl-CoA
Inhibitors (-): mechanism of regulation

Hamilton, M.L.; Ottaway, J.H. An ATP-dependent succinic thiokinase in birds and its relation to ketone-body utilization (1981), FEBS Lett., 123, 252-254.
Organisms: Gallus gallus, Pigeon
Substrates and products: ATP + succinate + CoA -> ADP + phosphate + succinyl-CoA [Gallus gallus, Pigeon]
Localisation: mitochondrion [Gallus gallus, Pigeon]
Source tissue: brain [Gallus gallus, Pigeon]; gizzard (low activity) [Gallus gallus]; gizzard (muscle) [Gallus gallus]; heart [Gallus gallus, Pigeon]; kidney [Gallus gallus, Pigeon]; thorax muscle [Gallus gallus, Pigeon]

Pearson, P.H.; Bridger, W.A. Isolation of the alpha and beta subunits of Escherichia coli succinyl coenzyme A synthetase and their recombination into active enzyme (1975), J. Biol. Chem., 250, 4451-4455.
Organisms: Escherichia coli
Substrates and products: ATP + succinate + CoA -> ADP + phosphate + succinyl-CoA
Subunits: tetramer (alpha2beta2)
Renaturation: 50-60% of the activity can be recovered following renaturation. ATP is required for reconstitution

Wider, E.A.; Tigier, H.A. Porphyrin biosynthesis in soybean callus tissue system. VIII. Isolation, purification and general properties of succinyl CoA synthetase (1971), Enzymologia, 41, 217-231.
Organisms: Glycine max
Natural substrates and products: enzyme is involved in the initial step of porphyrin biosynthesis
Substrates and products: ATP + succinate + CoA -> ADP + phosphate + succinyl-CoA (specific for ATP); ATP + succinate + CoA -> ADP + phosphate + succinyl-CoA (specific for succinate)
Metals and ions: Mg2+ (Km: 1.5 mM, soluble enzyme); Mg2+ (absolute requirement for either Mg2+ or Mn2+, optimal concentration of Mg2+ is 5 mM); Mn2+ (absolute requirement for either Mg2+ or Mn2+, Km: 3.5 mM)
Activators (+): 8-hydroxyquinoline (5 mM, enhances activity); glutathione (activates); NaCN (10 mM , enhances activity)
Inhibitors (-): 5,5'-dithiobis(2-nitrobenzoate); acetate; ADP; AMP; ATP (above 10 mM); Butyrate; Ca2+ (10 mM, 75% inhibition); Co2+ (up to 1 mM complete inhibition); Cu2+ (up to 10 mM complete inhibition); cystine; EDTA; GSSG; hemin; Hg2+ (up to 1 mM complete inhibition); iodoacetamide; Iodosobenzoate; malonate; NEM; Pb2+ (up to 10 mM complete inhibibition); PCMB; propionate; protoporphyrin IX; sodium arsenite; succinate (above 0.2 M); Zn2+ (up to 1 mM complete inhibition)
KM: 1.6 mM for ATP (soluble enzyme); 14 mM for succinate (soluble enzyme)
Source tissue: callus
Molecular weight: 160000 Da (gel filtration)
pH optimum: 7.9-8.3
pH range: 7.1-9 (pH 7.1: about 75% of maximal activity, pH 9.0: about 70% of maximal activity)
Temperature optimum: 38 °C
Storage: stable for several months in the frozen state

Thomas, E.L. Studies on the metabolism of ATP by isolated bacterial membranes: role of succinyl CoA synthetase in diglyceride kinase activity (1974), Arch. Biochem. Biophys., 163, 530-536.
Organisms: Escherichia coli
Natural substrates and products: diglyceride kinase can use either ATP or the phosphorylated form of succinyl CoA synthetase as phosphate donor for the phosphorylation of diglyceride
Substrates and products: ATP + succinate + CoA -> ADP + phosphate + succinyl-CoA

Krebs, A.; Bridger, W.A. Some physical parameters of succinyl-coenzyme A synthetase of Eschericha coli (1974), Can. J. Biochem., 52, 594-598.
Organisms: Escherichia coli
Substrates and products: ATP + succinate + CoA -> ADP + phosphate + succinyl-CoA
Subunits: dimer (1 * 29600 (alpha) + 1 * 38700 (beta), at concentrations above 1 mg/ml the enzyme exists predominantly as an alpha2beta2 tetramer, at lower concentrations, a significant fraction of the enzyme dissociates to an alphabeta dimer, SDS-PAGE); tetramer (2 * 29600 (alpha) + 2 * 38700 (beta), at concentrations above 1 mg/ml the enzyme exists predominantly as an alpha2beta2 tetramer, at lower concentrations, a significant fraction of the enzyme dissociates to an alphabeta dimer, SDS-PAGE)
Molecular weight: 29600 Da (1 * 29600 (alpha) + 1 * 38700 (beta), at concentrations above 1 mg/ml the enzyme exists predominantly as an alpha2beta2 tetramer, at lower concentrations, a significant fraction of the enzyme dissociates to an alphabeta dimer, SDS-PAGE); 29600 Da (2 * 29600 (alpha) + 2 * 38700 (beta), at concentrations above 1 mg/ml the enzyme exists predominantly as an alpha2beta2 tetramer, at lower concentrations, a significant fraction of the enzyme dissociates to an alphabeta dimer, SDS-PAGE); 38700 Da (1 * 29600 (alpha) + 1 * 38700 (beta), at concentrations above 1 mg/ml the enzyme exists predominantly as an alpha2beta2 tetramer, at lower concentrations, a significant fraction of the enzyme dissociates to an alphabeta dimer, SDS-PAGE); 38700 Da (2 * 29600 (alpha) + 2 * 38700 (beta), at concentrations above 1 mg/ml the enzyme exists predominantly as an alpha2beta2 tetramer, at lower concentrations, a significant fraction of the enzyme dissociates to an alphabeta dimer, SDS-PAGE); 141000 Da (tertameric form, sedimentation equilibrium measurement)

Hansford, R.G. An adenine nucleotide-linked succinic thiokinase of animal origin (1973), FEBS Lett., 31, 317-320.
Organisms: Calliphoridae
Substrates and products: ATP + succinate + CoA -> ADP + phosphate + succinyl-CoA
KM: 0.01 mM for coenzyme A; 0.024 mM for succinyl-CoA; 0.12 mM for ADP; 0.29 mM for ATP
Specific activity: 10 µmol/min/mg
Source tissue: flight muscle

Moffet, F.J.; Wang, T.T.; Bridger, W.A Succinyl coenzyme A synthetase of Escherichia coli. Effects of phosphoenzyme formation and substrate binding on the reactivity and stability of the enzyme (1972), J. Biol. Chem., 247, 8139-8144.
Organisms: Escherichia coli
Substrates and products: ATP + succinate + CoA -> ADP + phosphate + succinyl-CoA
Stability: ATP or phosphate protects against trypsin inactivation; phosphorylation of 1 active site histidine residue per oligomeric enzyme molecule results in a significant change in the three-dimensional structure of the enzyme to a tighter conformation, with concomittant stability

Murakami, K.; Mitchell, T.; Nishimura, J.S. Nucleotide specificity of Escherichia coli succinic thiokinase (1972), J. Biol. Chem., 247, 6247-6252.
Organisms: Escherichia coli
Substrates and products: ATP + succinate + CoA -> ADP + phosphate + succinyl-CoA; GTP + succinate + CoA -> GDP + phosphate + succinyl-CoA; succinate-stimulated and CoA-stimulated ATP-diphosphate exchange is observed with ATP, GTP, UTP, ITP and CTP, enzyme has succinyl-CoA stimulated nucleoside diphosphate kinase activity; UTP + succinate + CoA -> ADP + phosphate + succinyl-CoA

Hager, L.P. Succinyl CoA synthetase (1962), The Enzymes, 2nd Ed (Boyer, P. D. , Lardy, H. , Myrbäck, K. , eds. ), 6, 387-399.
Organisms: Escherichia coli, Spinacia oleracea, Sus scrofa
Substrates and products: ATP + succinate + CoA -> ADP + phosphate + succinyl-CoA [Escherichia coli, Sus scrofa]; ATP + succinate + CoA -> ADP + phosphate + succinyl-CoA (specific for succinate) [Spinacia oleracea]; catalyzes ATP-diphosphate exchange only when all the reactants necessary to establish the overall reaction are present [Spinacia oleracea]
Metals and ions: Mg2+ (Km: 3.5 mM) [Spinacia oleracea]
KM: 0.1 mM for CoA [Spinacia oleracea]; 0.5 mM for ATP [Spinacia oleracea]; 1.5 mM for succinate [Spinacia oleracea]
Source tissue: kidney [Sus scrofa]

Mann, C.J.; Hardies, S.C.; Nishimura, J.S. Site-directed mutagenesis of Escherichia coli succinyl-CoA synthetase. beta-Cys325 is a nonessential active site residue (1989), J. Biol. Chem., 264, 1457-1460.
Organisms: Escherichia coli
Substrates and products: ATP + succinate + CoA -> ADP + phosphate + succinyl-CoA
Variants: C325E (Cys325Glu mutant is 83% as active as the wild type enzyme. The mutant enzyme is refractory to chemical modification by CoA disulfide-S,S-dioxide and methyl methane thiosulfonate. It is less reactive with NEM)

Khan, I.A.; Nishimura, J.S. Native-like intermediate on the folding pathway of Escherichia coli succinyl-CoA synthetase (1988), J. Biol. Chem., 263, 2152-2158.
Organisms: Escherichia coli
Substrates and products: ATP + succinate + CoA -> ADP + phosphate + succinyl-CoA
Renaturation: enzyme that is completely inactivated by 0.6 M guanidine hydrochloride, but contains 90% residual native structure, can refold back to fully active enzyme. Enzyme denatured in 1.5 M and 6.0 M guanidine hydrochloride, that is catalytically inactive and devoid of a large fraction of the native enzyme structure, can also regain the native structure upon refolding, but the refolded structures are only 86% and 71% active, respectively

Wider de Xifra, E.A.; Del C.Batlle, A.M. Porphyrin biosynthesis: immobilized enzymes and ligands. VI. Studies on succinyl CoA synthetase from cultured soya bean cells (1978), Biochim. Biophys. Acta, 523, 245-249.
Organisms: Glycine max
Substrates and products: ATP + succinate + CoA -> ADP + phosphate + succinyl-CoA
Metals and ions: Mg2+ (Km: 0.1 mM, immobilized enzyme)
KM: 0.08 mM for ATP (immobilized enzyme); 1.6 mM for ATP (soluble enzyme); 5 mM for succinate (immobilized enzyme); 14 mM for succinate (soluble enzyme)
Source tissue: callus
pH optimum: 7-8 (immobilized enzyme); 8 (free enzyme)
pH range: 6-9.6 (6.0: about 50% of maximal activity, 9.5: about 30% of maximal activity); 7-9 (about 50% of maximal activity at pH 7.0 and pH 9.0)
Temperature optimum: 32-40 °C (immobilized enzyme); 35 °C (free enzyme)
Temperature range: 15-60 °C (about 50% of maximal activity at 15°C and 60°C); 25-45 °C (about 50% of maximal activity at 25°C and 45°C)
Stability: 25% loss of activity after 3 months at 4°C, immobilized enzyme

Nishimura, J.S.; Mitchell, T.; Matula, J.M. Inactivation of Escherichia coli succinic thiokinase by selective oxidation of thiol groups by permanganate (1976), Biochem. Biophys. Res. Commun., 69, 1057-1064.
Organisms: Escherichia coli
Substrates and products: ATP + succinate + CoA -> ADP + phosphate + succinyl-CoA
Inhibitors (-): MnO4- (significant protection is obtained by: 1. MgATP2- and succinate, 51% 2. desulfo-CoA alone, 53% 3. MgATP2-, succinate, desulfo-CoA, 93%)

Kondo, H.; Ohmori, T.; Shibata, H.; Sase, K.; Takahashi, R.; Tokuyama, T. Thermostable succinyl-coenzyme A synthetase from Nitrosomonas europaea ATCC 25978: purification and properties (1995), J. Ferment. Bioeng., 79, 499-502.
Organisms: Nitrosomonas europaea
Natural substrates and products: ADP + phosphate + succinyl-CoA -> ?
Substrates and products: ATP + succinate + CoA -> ADP + phosphate + succinyl-CoA (specific for ATP)
Metals and ions: Mg2+ (1-100 mM activates)
Inhibitors (-): Cu2+ (0.1 mM); SDS (1.0 mM)
KM: 0.1 mM for CoA; 0.4 mM for ATP; 5 mM for succinate (succinate)
Subunits: tetramer (2 * 29000 (alpha) + 2 * 36000 (beta), SDS-PAGE)
Molecular weight: 29000 Da (2 * 29000 (alpha) + 2 * 36000 (beta), SDS-PAGE); 36000 Da (2 * 29000 (alpha) + 2 * 36000 (beta), SDS-PAGE); 130000 Da (gel filtration)
pH optimum: 5
Temperature optimum: 55 °C
pH stability: 8-10 (50°C, 30 min stable)
Thermal stability: 50 °C (pH 8.0-10.0, 30 min, stable); 70 °C (pH 7.5, half-life: 60 min)

Kavanaugh-Black, A.; Connolly, D.M.; Chugani, S.A.; Chakrabarty, A.M. Characterization of nucleoside-diphosphate kinase from Pseudomonas aeruginosa: Complex formation with succinyl-CoA synthetase (1994), Proc. Natl. Acad. Sci. USA, 91, 5883-5887.
Organisms: Pseudomonas aeruginosa, Pseudomonas aeruginosa 8822
Substrates and products: ATP + succinate + CoA -> ADP + phosphate + succinyl-CoA [Pseudomonas aeruginosa, Pseudomonas aeruginosa 8822]

Krivanek, J.; Novakova, L. A novel effect of vanadium ions: inhibition of succinyl-CoA synthetase (1991), Gen. Physiol. Biophys., 10, 71-82.
Organisms: Rattus norvegicus
Substrates and products: ATP + succinate + CoA -> ADP + phosphate + succinyl-CoA (specific for ATP)
Inhibitors (-): VO3-
KM: 0.017 mM for ATP; 0.056 mM for CoA; 1.6 mM for ATP (succinate)
Localisation: mitochondrion

Krivanek, J.; Novakova, L. Differential sensitivity of the brain ATP-dependent and GTP-dependent succinyl-CoA synthetase to vanadium ions. Developmental aspects (1992), Physiol. Res., 41, 345-350.
Organisms: Rattus norvegicus
Substrates and products: ATP + succinate + CoA -> ADP + phosphate + succinyl-CoA
Inhibitors (-): VO3-
Localisation: mitochondrion
Source tissue: brain

Fong, G.; Bridger, W.A. Folding and assembly of the Escherichia coli succinyl-CoA synthetase heterotetramer without participation of molecular chaperones (1992), Biochemistry, 31, 5661-5664.
Organisms: Escherichia coli
Substrates and products: ATP + succinate + CoA -> ADP + phosphate + succinyl-CoA
Renaturation: purified bacterial chaperone GroEL has no effect on the folding and assembly of succinyl-CoA synthetase

Majumdar, R.; Guest, J.R.; Bridger, W.A. Functional consequences of substitution of the active site (phospho)histidine residue of Escherichia coli succinyl-CoA synthetase (1991), Biochim. Biophys. Acta, 1076, 86-90.
Organisms: Escherichia coli
Substrates and products: ATP + succinate + CoA -> ADP + phosphate + succinyl-CoA
Variants: H246D (His246alpha to Asp mutant is indistinguishable from the native enzyme with respect to its subunit assembly, but has no ability to catalyze the overall reaction. The mutant enzyme is incapable of undergoing phosphorylation and is devoid of arsenolysis activity)

Lahti, C.J.; Bradley, P.J.; Johnson, P.J. Molecular characterization of the alpha-subunit of Trichomonas vaginalis hydrogenosomal succinyl CoA synthetase (1994), Mol. Biochem. Parasitol., 66, 309-318.
Organisms: Trichomonas vaginalis
Natural substrates and products: ADP + phosphate + succinyl-CoA -> ? (catalyzes the formation of ATP via substrate-level phosphorylation)
Substrates and products: ATP + succinate + CoA -> ADP + phosphate + succinyl-CoA
Localisation: hydrogenosome
Cloning: isolation and amino terminal sequencing of 3 alpha-SCS proteins

Luo, G.X.; Nishimura, J.S. Adenosine 5ฆ-tetraphosphate is synthesized by the histidine alpha142-->asparagine mutant of Escherichia coli succinyl-CoA synthetase (1992), J. Biol. Chem., 267, 9516-9520.
Organisms: Escherichia coli
Substrates and products: ATP + ATP -> adenosine 5'-tetraphosphate + ADP; ATP + succinate + CoA -> ADP + phosphate + succinyl-CoA; beta,gamma-methylene-adenosine 5'-triphosphate -> beta,gamma-methylene-adenosine 5'-tetraphosphate + ? (product: alpha,gamma-methylene adenosine tetraphosphate)
Inhibitors (-): ADP (adenosine 5ยด-tetraphosphate formation); CoA plus succinate (presence of succinate plus CoA inhibits adenosine 5'-tetraphosphate formation); succinate (presence of succinate plus CoA inhibits adenosine 5'-tetraphosphate formation)
KM: 0.0145 mM for ATP (adenosine 5ยด-tetraphosphate formation)
Variants: N142N (mutant H142N is devoid of the ability to catalyze the overall reaction but is able to catalyze the half-reactions at significant rates. Phosphorylation by ATP and dephosphorylation by ADP of the mutant enzyme occurs at rates that are at least 10times greater than those with wild type enzyme. Dephosphorylation by succinate plus CoA, succinyl-CoA formation, proceeds with a maximal velocity of 10% that of wild type enzyme)

Nishimura, J.S.; Ybarra, J.; Mann, C.J.; Mitchell, T. Sensitivity of Escherichia coli succinyl-CoA mutants at Trp beta 76 to clostripain and to trypsin. ADP and ATP protect against cleavage by clostripain at Arg beta 80 (1993), J. Biol. Chem., 268, 13717-13722.
Organisms: Escherichia coli
Substrates and products: ATP + succinate + CoA -> ADP + phosphate + succinyl-CoA
Variants: W43F/W76F/W248F (mutant W76F and mutant W43,76,248F are more sensitive to proteolysis by clostripain than the wild type enzyme or other Trp mutant proteins. Mutagenic replacement of Argbeta80, but not Argbeta14, with Lys results in an enzyme that is resistant to clostripain as wild type enzyme); W76F (mutant W76F and mutant W43,76,248F are more sensitive to proteolysis by clostripain than the wild type enzyme or other Trp mutant proteins. Mutagenic replacement of Argbeta80, but not Argbeta14, with Lys results in an enzyme that is resistant to clostripain as wild type enzyme)
Stability: mutant W76F and mutant W43,76,248F are more sensitive to proteolysis by clostripain than the wild type enzyme or other Trp mutant proteins. ADP and ATP both protect the enzyme against inactivation by clostripain. Mutagenic replacement of Argbeta80, but not Argbeta14, with Lys results in an enzyme that is resistant to clostripain as wild type enzyme

Brondijk, T.H.C.; Durand, R.; van der Giezen, M.; Gottschal, J.C.; Prins, R.A.; Fevre, M. scsB, a cDNA encoding the hydrogenosomal beta subunit of succinyl-CoA synthetase from the anaerobic fungus Neocallimastix frontalis (1996), Mol. Gen. Genet., 253, 315-323.
Organisms: Neocallimastix frontalis
Substrates and products: ATP + succinate + CoA -> ADP + phosphate + succinyl-CoA
Localisation: hydrogenosome (matrix)
Molecular weight: 330000 Da (native gel electrophoresis)
Cloning: beta-subunit

Nishiyama, M.; Horinouchi, S.; Beppu, T. Characterization of an operon encoding succinyl-CoA synthetase and malate dehydrogenase from Thermus flavus AT-62 and its expression in Escherichia coli (1991), Mol. Gen. Genet., 226, 1-9.
Organisms: Thermus thermophilus, Thermus thermophilus AT-62
Substrates and products: ATP + succinate + CoA -> ADP + phosphate + succinyl-CoA [Thermus thermophilus, Thermus thermophilus AT-62]
Cloning: expression in Escherichia coli [Thermus thermophilus]

Joyce, M.A.; Fraser, M.E.; James, M.N.; Bridger, W.A.; Wolodko, W.T. ADP-binding site of Escherichia coli succinyl-CoA synthetase revealed by X-ray crystallography (2000), Biochemistry, 39, 17-25.
Organisms: Escherichia coli
Substrates and products: ATP + succinate + CoA <=> ADP + phosphate + succinyl-CoA; GTP + succinate + CoA <=> GDP + phosphate + succinyl-CoA
Metals and ions: Mg2+ (required, the true substrate is the MgADP-complex)
Crystal structure: ADP-binding site of Escherichia coli succinyl-CoA synthetase revealed by X-ray crystallography

Fraser, M.E.; Joyce, M.A.; Ryan, D.G.; Wolodko, W.T. Two glutamate residues,Glu 208alpha and Glu 197beta, are crucial for phosphorylation and dephosphorylation of the active-site histidine residue in succinyl-CoA synthetase (2002), Biochemistry, 41, 537-546.
Organisms: Escherichia coli
Substrates and products: ATP + succinate + CoA -> ADP + phosphate + succinyl-CoA (during the reaction a His residue at the alpha-subunit is transiently phosphorylated. Glu208alpha and Glu197beta, are crucial for phosphorylation and dephosphorylation of the active-site His); GTP + succinate + CoA -> GDP + phosphate + succinyl-CoA
KM: 0.0013 mM for CoA (pH 7.4, 22°C, mutant enzyme E208alphaQ); 0.0018 mM for CoA (pH 7.4, 22°C, mutant enzyme E197betaQ); 0.002 mM for CoA (pH 7.4, 22°C, mutant enzyme E208alphaD); 0.0027 mM for CoA (pH 7.4, 22°C, mutant enzyme E197betaD); 0.011 mM for GTP (pH 7.4, 22°C, mutant enzyme E208alphaQ); 0.02 mM for GTP (pH 7.4, 22°C, mutant enzyme E197betaQ); 0.041 mM for ATP (pH 7.4, 22°C, mutant enzyme E208alphaQ); 0.063 mM for GTP (pH 7.4, 22°C, mutant enzyme E208alphaD); 0.106 mM for ATP (pH 7.4, 22°C, mutant enzyme E197betaQ); 0.116 mM for ATP (pH 7.4, 22°C, mutant enzyme E208alphaD); 0.137 mM for ATP (pH 7.4, 22°C, mutant enzyme E197betaD); 0.26 mM for succinate (pH 7.4, 22°C, mutant enzyme E208alphaD); 0.27 mM for succinate (pH 7.4, 22°C, mutant enzyme E208alphaQ); 0.311 mM for GTP (pH 7.4, 22°C, mutant enzyme E197betaD); 0.4 mM for succinate (pH 7.4, 22°C, mutant enzyme E197betaQ); 0.87 mM for succinate (pH 7.4, 22°C, mutant enzyme E197betaD)
kcat: 0.21 s-1 for GTP (pH 7.4, 22°C, mutant enzyme E197betaQ); 0.28 s-1 for GTP (pH 7.4, 22°C, mutant enzyme E208alphaQ); 0.57 s-1 for ATP (pH 7.4, 22°C, mutant enzyme E208alphaQ); 0.85 s-1 for ATP (pH 7.4, 22°C, mutant enzyme E197betaQ); 6.08 s-1 for ATP (pH 7.4, 22°C, mutant enzyme E208alphaQ); 302 s-1 for GTP (pH 7.4, 22°C, mutant enzyme E208alphaD); 1775 s-1 for ATP (pH 7.4, 22°C, mutant enzyme E197betaD); 1775 s-1 for GTP (pH 7.4, 22°C, mutant enzyme E197betaD); 1780 s-1 for ATP (pH 7.4, 22°C, mutant enzyme E197betaD); 1780 s-1 for GTP (pH 7.4, 22°C, mutant enzyme E197betaD); 2340 s-1 for ATP (pH 7.4, 22°C, mutant enzyme E208alphaD); 2343 s-1 for ATP (pH 7.4, 22°C, mutant enzyme E208alphaD)
Variants: E197betaA (mutant enzyme with very low activity. The mutant protein is crystallized in the same space group as the wild-type enzyme. Crystals of the mutant enzyme grew as plates rather than as cubes which are the usual crystal habit for the wild-type enzyme); E197betaD (the Km-values and turnover numbers are comparable to those of the wild-type enzyme); E197betaQ (the KM-value for each substrate is comparable to that of the wild-type enzyme, except for GTP, whose Km-value is reduced by a factor of 20. 3000fold decrease in turnover number for reaction with ATP, 7000fold decrease in turnover-number when using GTP); E208alphaD (Km-values for succinate, CoA, GTP and ATP are comparable to those observed with wild-type enzyme. The turnover-numbers for ATP and GTP are comparable to the wild-type value); E208alphaQ (Km-values for succinate, CoA and ATP are comparable to those observed with wild-type enzyme. The KM-value for GTP is 36times lower than that of the wild-type enzyme. The turnover-numbers for ATP and GTP are reduced approximately 5000fold compared to the wild-type enzyme)
Crystal structure: wild-type and mutant enzyme E197betaA, hanging drop vapour diffusion method

Kowluru, A. Adenine and guanine nucleotide-specific succinyl-CoA synthetases in the clonal beta-cell mitochondria: implications in the beta-cell high-energy phosphate metabolism in relation to physiological insulin secretion (2001), Diabetologia, 44, 89-94.
Organisms: Rattus norvegicus
Natural substrates and products: ADP + phosphate + succinyl-CoA -> ATP + succinate + CoA (generation of ATP is critical for the beta-cell mitochondrial metabolism)
Substrates and products: ATP + succinate + CoA -> ADP + phosphate + succinyl-CoA
Localisation: mitochondrion
Source tissue: HIT-T15 cell (two distinct ATP-specific and GTP-specific succinyl-CoA synthetases); INS-1 cell (two distinct ATP-specific and GTP-specific succinyl-CoA synthetases)
Post-translational modification: phosphoprotein (the alpha-subunit of succinyl-CoA synthetase undergoes autophosphorylation at a histidine residue. Coprovision of exogenous succinate and CoA results in pronounced dephosphorylation of the phosphorylated alpha-subunit of succinyl-CoA synthetase)

Enzyme: EC 6.2.1.5: succinate-CoA ligase (ADP-forming).
Class: Ligases > Forming carbon-sulfur bonds > Acid-thiol ligases
Synonyms: A-SCS, A-STK, A-SUCL, AarC, ADP-forming succinyl-CoA synthase, ADP-forming succinyl-CoA synthetase, ADP-forming SUCL, ATP-specific succinate:CoA ligase, ATP-specific SUCL, CG11963, More, SCACT, SCS, SCS-alpha, SCS-beta, SCS-betaA, ScsB, STK, SucCD, SucCDAm, succinate coenzyme A ligase, Succinate thiokinase, succinate-CoA ligase, Succinic thiokinase, Succinyl coenzyme A synthetase, Succinyl coenzyme A synthetase (adenosine diphosphate-forming), succinyl-CoA synthase, Succinyl-CoA synthetase, Succinyl-CoA synthetase (ADP-forming), succinyl-CoA-synthetase (ATP), succinyl-CoA:acetate CoA-transferase, succinyl-coenzyme A:acetate CoA-transferase, SUCL, SUCLA2, Synthetase, succinyl coenzyme A (adenosine diphosphate-forming), Tneu_1463, Tneu_1464, VEG239, VEG63, Vegetative protein 239, Vegetative protein 63
BRENDA pathways: citric acid cycle; ethylmalonyl-CoA pathway; methylaspartate cycle
KEGG pathways: Biosynthesis of secondary metabolites; C5-Branched dibasic acid metabolism; Glyoxylate and dicarboxylate metabolism; Methane metabolism; Microbial metabolism in diverse environments; Propanoate metabolism
MetaCyc pathways: 3,3'-disulfanediyldipropannoate degradation; TCA cycle I (prokaryotic); TCA cycle II (plants and fungi); TCA cycle III (animals); TCA cycle V (2-oxoglutarate synthase); TCA cycle VIII (Chlamydia); adipate biosynthesis; adipate degradation; anaerobic energy metabolism (invertebrates, mitochondrial); ethylmalonyl-CoA pathway; formaldehyde assimilation I (serine pathway); incomplete reductive TCA cycle; methylaspartate cycle; pyruvate fermentation to acetate V; pyruvate fermentation to acetate VI; reductive TCA cycle I; reductive TCA cycle II
Weitzman 1982, Protein: organisms with a very high Km-value for ADP and a low Km value for GDP are listed at EC 6.2.1.4 []
Buck 1986, Protein: K12
Danson 1985, Protein: strain DSM639 [Sulfolobus acidocaldarius, Sulfolobus acidocaldarius DSM 639]
Wider 1971, Protein: soybean
Hansford 1973, Protein: blowfly
Mann 1989, Protein: wild type and Cys325Glu mutant
Wider de Xifra 1978, Protein: soybean
Kondo 1995, Protein: strain ATCC 25978
Kavanaugh-Black 1994, Protein: enzyme forms a complex with nucleoside-diphosphate kinase [Pseudomonas aeruginosa]
Majumdar 1991, Protein: His246alpha to Asp mutant
Luo 1992, Protein: wild type and mutant H142N
Nishimura 1993, Protein: mutant W76F and W43,76,248F and wild type